ATP-dependent 6-phosphofructokinase (gene PFKA, UniProt Q1JLD9, HMDBP13052); also called ATP-PFK, Phosphofructokinase, Phosphohexokinase

Organism: Streptococcus pyogenes MGAS9429
EC: 2.7.1.11
Specific function: Catalyzes the phosphorylation of D-fructose 6-phosphate to fructose 1,6-bisphosphate by ATP, the first committing step of glycolysis.
Domains: PFK (PF00365)

Pathways
Biosynthesis of amino acids (map01230); Biosynthesis of secondary metabolites (map01110); Carbon metabolism (map01200); Fructose and mannose metabolism (map00051); Galactose metabolism (map00052); glycolysis; Glycolysis / Gluconeogenesis (map00010); Methane metabolism (map00680); Microbial metabolism in diverse environments (map01120); Pentose phosphate pathway (map00030); RNA degradation (map03018)

Gene Ontology
Biological process: fructose 6-phosphate metabolic process
Cellular component: cytoplasm
Molecular function: metal ion binding; ATP binding; 6-phosphofructokinase activity

References
PMID 16636287